# GNA12
Organism: Homo sapiens
Identifier: Q03113
Protein name: Guanine nucleotide-binding protein subunit alpha-12

Regulation collected from pathway and interaction resources:
- F2R (Proteinase-activated receptor 1) activates GNA12 [HPRD, SIGNOR, SPIKE, Wang; PMID 8290554, 22972936, 31160049, 16189514]
- LPAR1 (Lysophosphatidic acid receptor 1) activates GNA12 [Cui2007, KEGG-MEDICUS, SIGNOR, Wang; PMID 15856019, 20331961, 22863277, 31160049]
- LPAR3 (Lysophosphatidic acid receptor 3) activates GNA12 [Cui2007, KEGG-MEDICUS, SIGNOR, Wang; PMID 15856019, 22863277]
- S1PR2 (Sphingosine 1-phosphate receptor 2) activates GNA12 [SIGNOR, Wang; PMID 22863277, 31160049]
- ADGRG1 (Adhesion G protein-coupled receptor G1) activates GNA12 [SIGNOR; PMID 31515243]
- ADRA2B (Alpha-2B adrenergic receptor) activates GNA12 [SIGNOR; PMID 31160049]
- BDKRB2 (B2 bradykinin receptor) activates GNA12 [SIGNOR; PMID 31160049]
- BTK (Tyrosine-protein kinase BTK) acts on GNA12 [HPRD, PhosphoPoint; PMID 9796816]
- CCKAR (Cholecystokinin receptor type A) activates GNA12 [SIGNOR; PMID 12853286]
- CNR1 (Cannabinoid receptor 1) activates GNA12 [SIGNOR; PMID 31160049]
- F2RL2 (Proteinase-activated receptor 3) activates GNA12 [SIGNOR; PMID 31160049]
- F2RL3 (Proteinase-activated receptor 4) activates GNA12 [SIGNOR, Wang; PMID 22318735]
- FFAR1 (Free fatty acid receptor 1) activates GNA12 [SIGNOR; PMID 31160049]
- FFAR2 (Free fatty acid receptor 2) activates GNA12 [SIGNOR; PMID 31160049]
- FFAR3 (Free fatty acid receptor 3) activates GNA12 [SIGNOR; PMID 31160049]
- FZD3 (Frizzled-3) activates GNA12 [SIGNOR; PMID 14977528]
- GALR2 (Galanin receptor type 2) activates GNA12 [SIGNOR; PMID 31160049]
- GPR183 (G protein-coupled receptor 183) activates GNA12 [SIGNOR; PMID 31160049]
- GPR35 (G protein-coupled receptor 35) activates GNA12 [SIGNOR; PMID 31160049]
- HCRTR1 (Orexin/Hypocretin receptor type 1) activates GNA12 [SIGNOR; PMID 31160049]
- HTR2C (5-hydroxytryptamine receptor 2C) activates GNA12 [SIGNOR; PMID 31160049]
- LPAR2 (Lysophosphatidic acid receptor 2) activates GNA12 [KEGG-MEDICUS, SIGNOR; PMID 15856019]
- LPAR5 (Lysophosphatidic acid receptor 5) activates GNA12 [KEGG-MEDICUS, SIGNOR; PMID 31160049]
- LPAR6 (Lysophosphatidic acid receptor 6) activates GNA12 [KEGG, SIGNOR; PMID 31160049]
- LTB4R (Leukotriene B4 receptor 1) activates GNA12 [SIGNOR; PMID 31160049]
- MC3R (Melanocortin receptor 3) activates GNA12 [SIGNOR; PMID 31160049]
- MC4R (Melanocortin receptor 4) activates GNA12 [SIGNOR; PMID 31160049]
- MC5R (Melanocortin receptor 5) activates GNA12 [SIGNOR; PMID 31160049]
- MCHR2 (Melanin-concentrating hormone receptor 2) activates GNA12 [SIGNOR; PMID 31160049]
- MLNR (Motilin receptor) activates GNA12 [SIGNOR; PMID 31160049]
- NMBR (Neuromedin-B receptor) activates GNA12 [SIGNOR; PMID 11313903]
- NMUR2 (Neuromedin-U receptor 2) activates GNA12 [SIGNOR; PMID 31160049]
- P2RY1 (P2Y purinoceptor 1) activates GNA12 [SIGNOR; PMID 31160049]
- P2RY10 (Putative P2Y purinoceptor 10) activates GNA12 [SIGNOR; PMID 31160049]
- P2RY13 (P2Y purinoceptor 13) activates GNA12 [SIGNOR; PMID 31160049]
- P2RY2 (P2Y purinoceptor 2) activates GNA12 [SIGNOR; PMID 31160049]
- P2RY6 (P2Y purinoceptor 6) activates GNA12 [SIGNOR; PMID 31160049]
- PRKCA (Protein kinase C alpha type) acts on GNA12 [HPRD, PhosphoPoint; PMID 8647866]
- PTGER1 (Prostaglandin E2 receptor EP1 subtype) activates GNA12 [SIGNOR; PMID 31160049]
- PTGER3 (Prostaglandin E2 receptor EP3 subtype) activates GNA12 [SIGNOR; PMID 31160049]
- SSTR1 (Somatostatin receptor type 1) activates GNA12 [SIGNOR; PMID 31160049]
- SSTR4 (Somatostatin receptor type 4) activates GNA12 [SIGNOR; PMID 31160049]
- TACR3 (Neuromedin-K receptor) activates GNA12 [SIGNOR; PMID 31160049]
- TBXA2R (Thromboxane A2 receptor) inhibits GNA12 [HPRD, Wang; PMID 8290554]
- TEC (Tyrosine-protein kinase Tec) acts on GNA12 [HPRD, PhosphoPoint; PMID 12515866]
- Signalling regulators without a cited paper, each activates GNA12: ACVR2A, AKT3, CD14, CSK, CSNK1A1, FGFR4, GRK5, IRAK1, PXK, RPS6KB2, TBK1, TNK2 [Wang]; BMPR2, NUAK1, PRKG1, STYK1 [PhosphoNetworks, Wang]; CXCR4, LPAR4 [KEGG-MEDICUS]; PAWR [Cui2007, Wang]
- AR (Androgen receptor) regulates transcription of GNA12 [HTRIdb; PMID 20610535]
- hsa-miR-1-3p targets the mRNA of GNA12 [miRTarBase; PMID 34787068]
- Binding partners, no direction known: DRD5 [HPRD, SPIKE; PMID 12623966, 16189514]; GNA13 [HPRD, Wang; PMID 10026210]; GNB1 [Cui2007, HPRD, SPIKE, Wang; PMID 7829508, 16189514]; GNGT1 [Cui2007, Wang]; HSP90AA1 [HINT, HPRD, Lit-BM-17, SPIKE; PMID 11598136, 12117999, 16189514]; S1PR4 [HPRD, SPIKE, Wang; PMID 12761884, 16189514]; TSHR [HPRD, NetPath, SPIKE; PMID 8552586, 16189514]

Intercellular roles and location: intracellular, plasma membrane
NetPath pathways: Thyroid-stimulating hormone (TSH)